Glycerophospholipid metabolism in Xylella fastidiosa
Subsystem of Oliveira2022 - GSM Model of the Xylella fastidiosa’s_iMS508 (BioModels MODEL2205020002), a genome-scale metabolic model of Xylella fastidiosa. It holds 22 reactions and 12 genes.

- sn-Glycerol 3-phosphate + Acyl-CoA => CoA + 1-Acyl-sn-glycerol 3-phosphate in the periplasmic. sn-Glycerol3-phosphate+Acyl-CoA=>1-Acyl-sn-glycerol3-phosphate+CoA (EC 2.3.1.15), encoded by B9J09_RS09480. KEGG R00851.
- ATP + 1,2-Diacyl-sn-glycerol => ADP + Phosphatidate in the periplasmic. ATP+1,2-Diacyl-sn-glycerol=>ADP+Phosphatidate (EC 2.7.1.107), encoded by B9J09_RS03335. KEGG R02240.
- CTP + Phosphatidate <=> CDP-diacylglycerol + Diphosphate in the periplasmic. CTP+Phosphatidate<=>Diphosphate+CDP-diacylglycerol (EC 2.7.7.41), encoded by B9J09_RS09410. KEGG R01799.
- sn-Glycerol 3-phosphate + CDP-diacylglycerol => Phosphatidylglycerophosphate + CMP in the periplasmic. CDP-diacylglycerol+sn-Glycerol3-phosphate=>CMP+Phosphatidylglycerophosphate (EC 2.7.8.5), encoded by B9J09_RS03445. KEGG R01801.
- Phosphatidylglycerophosphate + H2O => Phosphatidylglycerol + Orthophosphate in the periplasmic. Phosphatidylglycerophosphate+H2O=>Phosphatidylglycerol+Orthophosphate (EC 3.1.3.27), encoded by B9J09_RS10990. KEGG R02029.
- 2 Phosphatidylglycerol <=> Cardiolipin + Glycerol in the periplasmic. 2Phosphatidylglycerol<=>Cardiolipin+Glycerol, encoded by B9J09_RS08675. KEGG R07390.
- Phosphatidylglycerol + Phosphatidylethanolamine <=> Cardiolipin + Ethanolamine in the periplasmic. Phosphatidylglycerol+Phosphatidylethanolamine<=>Cardiolipin+Ethanolamine, encoded by B9J09_RS09225. KEGG R11062.
- L-Serine + CDP-diacylglycerol => CMP + Phosphatidylserine in the periplasmic. CDP-diacylglycerol+L-Serine=>CMP+Phosphatidylserine (EC 2.7.8.8), encoded by B9J09_RS01930. KEGG R01800.
- Phosphatidylserine => CO2 + Phosphatidylethanolamine in the periplasmic. Phosphatidylserine=>Phosphatidylethanolamine+CO2 (EC 4.1.1.65), encoded by B9J09_RS07935. KEGG R02055.
- 1,2-Diacyl-sn-glycerol + ATP => Phosphatidate + ADP in the cytoplasmic. ATP+1,2-Diacyl-sn-glycerol=>ADP+Phosphatidate (EC 2.7.1.107), encoded by B9J09_RS03335. KEGG R02240.
- CTP + Phosphatidate <=> CDP-diacylglycerol + Diphosphate in the cytoplasmic. CTP+Phosphatidate<=>Diphosphate+CDP-diacylglycerol (EC 2.7.7.41), encoded by B9J09_RS09410. KEGG R01799.
- CDP-diacylglycerol + L-Serine => Phosphatidylserine + CMP in the cytoplasmic. CDP-diacylglycerol+L-Serine=>CMP+Phosphatidylserine (EC 2.7.8.8), encoded by B9J09_RS01930. KEGG R01800.
- Phosphatidylserine => Phosphatidylethanolamine + CO2 in the cytoplasmic. Phosphatidylserine=>Phosphatidylethanolamine+CO2 (EC 4.1.1.65), encoded by B9J09_RS07935. KEGG R02055.
- Phosphatidylethanolamine + Phosphatidylglycerol <=> Ethanolamine + Cardiolipin in the cytoplasmic. Phosphatidylglycerol+Phosphatidylethanolamine<=>Cardiolipin+Ethanolamine, encoded by B9J09_RS09225. KEGG R11062.
- 2 Phosphatidylglycerol <=> Cardiolipin + Glycerol in the cytoplasmic. 2Phosphatidylglycerol<=>Cardiolipin+Glycerol, encoded by B9J09_RS08675. KEGG R07390.
- CDP-diacylglycerol + sn-Glycerol 3-phosphate => Phosphatidylglycerophosphate + CMP in the cytoplasmic. CDP-diacylglycerol+sn-Glycerol3-phosphate=>CMP+Phosphatidylglycerophosphate (EC 2.7.8.5), encoded by B9J09_RS03445. KEGG R01801.
- Phosphatidylglycerophosphate + H2O => Phosphatidylglycerol + Orthophosphate in the cytoplasmic. Phosphatidylglycerophosphate+H2O=>Phosphatidylglycerol+Orthophosphate (EC 3.1.3.27), encoded by B9J09_RS10990. KEGG R02029.
- NADH + H+ + Glycerone phosphate => sn-Glycerol 3-phosphate + NAD+ in the cytoplasmic. Glyceronephosphate+NADH+H+=>sn-Glycerol3-phosphate+NAD+ (EC 1.1.1.8, 1.1.1.94), encoded by B9J09_RS06165. KEGG R00842.
- Acyl-CoA + sn-Glycerol 3-phosphate => CoA + 1-Acyl-sn-glycerol 3-phosphate in the cytoplasmic. sn-Glycerol3-phosphate+Acyl-CoA=>1-Acyl-sn-glycerol3-phosphate+CoA (EC 2.3.1.15), encoded by B9J09_RS09480. KEGG R00851.
- Acyl-CoA + 1-Acyl-sn-glycerol 3-phosphate => Phosphatidate + CoA in the cytoplasmic. 1-Acyl-sn-glycerol3-phosphate+Acyl-CoA=>Phosphatidate+CoA (EC 2.3.1.51), encoded by B9J09_RS00870. KEGG R02241.
- FAD + sn-Glycerol 3-phosphate => FADH2 + Glycerone phosphate in the cytoplasmic. sn-Glycerol3-phosphate+FAD=>Glyceronephosphate+FADH2 (EC 1.1.5.3), encoded by B9J09_RS03630. KEGG R00848.
- NADPH + H+ + Glycerone phosphate => NADP+ + sn-Glycerol 3-phosphate in the cytoplasmic. Glyceronephosphate+NADPH+H+=>sn-Glycerol3-phosphate+NADP+ (EC 1.1.1.94), encoded by B9J09_RS06165. KEGG R00844.

Genes: B9J09_RS09480, B9J09_RS03445, B9J09_RS07935, B9J09_RS06165, B9J09_RS03335, B9J09_RS08675, B9J09_RS01930, B9J09_RS00870, B9J09_RS10990, B9J09_RS09410, B9J09_RS09225, B9J09_RS03630